Type: protein
Organism: Homo sapiens

Targets:
[this protein] up-regulates Neurogenesis (phenotype) (indirect). PMID 24243019
[this protein] represses the expression of DKK1 by transcriptional regulation. PMID 23707066

Regulator: ASCL1
Identifier: P50553
Protein name: Achaete-scute homolog 1